Biosynthetic arginine decarboxylase (speA, PA4839); also called ADC

Organism: Pseudomonas aeruginosa PAO1
Location: Periplasm
General function: Involved in catalytic activity
Specific function: Catalyzes the biosynthesis of agmatine from arginine

Metabolites:
Agmatine; Carbon dioxide; Hydrogen ion; L-Arginine

Gene Ontology:
Function: arginine decarboxylase activity; carbon-carbon lyase activity; carboxy-lyase activity; catalytic activity; lyase activity
Process: arginine catabolic process; arginine metabolic process; cellular amino acid and derivative metabolic process; cellular amino acid derivative metabolic process; cellular amino acid metabolic process; cellular biogenic amine metabolic process; cellular metabolic process; glutamine family amino acid metabolic process; metabolic process; polyamine biosynthetic process; polyamine metabolic process; spermidine biosynthetic process